Ligand: PGE2 (made or released through PTGES2)
Organism: Homo sapiens

Receptors in cell-cell communication lists:
1. PTGER1 (Prostaglandin E2 receptor EP1 subtype): listed by CellChatDB v2; Prostaglandin signalling; non-protein signaling; PMID 34949672, 21508345
2. PTGER2 (Prostaglandin E2 receptor EP2 subtype): listed by CellChatDB v2; Prostaglandin signalling; non-protein signaling; PMID 34949672, 21508345
3. PTGER3 (Prostaglandin E2 receptor EP3 subtype): listed by CellChatDB v2; Prostaglandin signalling; non-protein signaling; PMID 34949672, 21508345
4. PTGER4 (Prostaglandin E2 receptor EP4 subtype): listed by CellChatDB v2; Prostaglandin signalling; non-protein signaling; PMID 34949672, 21508345